MNXR154696: Adenosine 5 phosphosulfate reductase

Reaction: adenosine 5'-phosphosulfate + Glutaredoxin (reduced) = 2 H(+) + sulfite + AMP + Glutaredoxin (oxidized)
Mass and charge balanced.
Compounds:
- adenosine 5'-phosphosulfate (MNXM1103086; chebi:58243), C10H12N5O10PS, charge -2, SMILES NC1=NC=NC2=C1N=CN2[C@@H]1O[C@H](COP(=O)([O-])OS(=O)(=O)[O-])[C@@H](O)[C@H]1O
- Glutaredoxin (reduced) (MNXM741333; biggM:grxrd), C6H9NO2S2*2, charge 0, SMILES [*]C(=O)C(CS)NC(=O)C([*])CS
- H(+) (MNXM1; mnx:PROTON), H, charge 1, SMILES [H+]
- sulfite (MNXM726339; chebi:17359), O3S, charge -2, SMILES O=S([O-])[O-]
- AMP (MNXM728294; chebi:456215), C10H12N5O7P, charge -2, SMILES NC1=NC=NC2=C1N=CN2[C@@H]1O[C@H](COP(=O)([O-])[O-])[C@@H](O)[C@H]1O
- Glutaredoxin (oxidized) (MNXM729075; biggM:grxox), C6H7NO2S2*2, charge 0, SMILES [*]C(=O)C1CSSCC([*])C(=O)N1

The same reaction in each source database:
- BiGG APSR2 (Adenosine 5 phosphosulfate reductase): AMP C10H12N5O7P + Glutaredoxin (oxidized) + 2 H+ + Sulfite = Adenosine 5'-phosphosulfate + Glutaredoxin (reduced)
